Sharp2019 - AML (BioModels BIOMD0000000798)

Organism: Homo sapiens
Publication: PMID 30853393
Annotated as: EFO:0000222

The paper describes a model of acute myeloid leukaemia. Created by COPASI 4.26 (Build 213)
This model is described in the article: Optimal control of acute myeloid leukaemia Jesse A. Sharp, Alexander P Browning, Tarunendu Mapder, Kevin Burrage, Matthew J Simpson Journal of Theoretical Biology 470 (2019) 30–42
Abstract: Acute myeloid leukaemia (AML) is a blood cancer affecting haematopoietic stem cells. AML is routinely treated with chemotherapy, and so it is of great interest to develop optimal chemotherapy treatment strategies. In this work, we incorporate an immune response into a stem cell model of AML, since we find that previous models lacking an immune response are inappropriate for deriving optimal control strategies. Using optimal control theory, we produce continuous controls and bang-bang controls, corre- sponding to a range of objectives and parameter choices. Through example calculations, we provide a practical approach to applying optimal control using Pontryagin’s Maximum Principle. In particular, we describe and explore factors that have a profound influence on numerical convergence. We find that the convergence behaviour is sensitive to the method of control updating, the nature of the control, and to the relative weighting of terms in the objective function. All codes we use to implement optimal control are made available.

Compartments: bone marrow (size 1) BTO:0000141

Species
- S: initial 0.1; CL:0000037. haematopoietic stem cells 0.1/0.5/0.1/0
- A: initial 0; CL:0000049. progenitor cells
- D: initial 0; CL:0000000. terminally differentiated cells
- L: initial 0.1; CL:0000034. leukaemia stem cells 0.1/0.001/0/0.1
- T: initial 0; EFO:0002937. fully differentiated leukaemia cells

Reactions
1. HSC growth: (nothing) => S
   rate = bone_marrow * growth(ps, S, k1, Z1)
   GO:0071425
2. HSC differentiation: S => A
   rate = bone_marrow * ds * S
   GO:0030154
3. progenitor growth: (nothing) => A
   rate = bone_marrow * growth(pa, A, k2, Z2)
   GO:0008283
4. progenitor differentiation: A => D
   rate = bone_marrow * da * A
   GO:0030154
5. normal cell efflux: D => (nothing)
   rate = bone_marrow * ud * D
6. LSC growth: (nothing) => L
   rate = bone_marrow * growth(pl, L, k2, Z2)
   GO:0008283
7. LSC differentiation: L => T
   rate = bone_marrow * dl * L
   GO:0030154
8. leukaemia cell efflux: T => (nothing)
   rate = bone_marrow * ut * T
9. immune control: L => (nothing)
   rate = bone_marrow * immune(a, L, y)
   GO:0002418

Rules and equations
- Z2 = A + L
- Z1 = S

Functions
- growth(p, pro, k, z) = p * pro * (k - z)
- immune(a, L, y) = a * L / (y + L)

Parameters
ps = 0.5 1; pa = 0.43 1; pl = 0.27 1; ds = 0.14 1; da = 0.44 1; dl = 0.05 1; ud = 0.275 1; ut = 0.3 1; k1 = 1 1; k2 = 1 1; a = 0.015 1; y = 0.01 1